Induction of the glycolysis/pentose phosphate pathway (PPP) transition during oxidative stress
The return of metabolism: biochemistry and physiology of the pentose phosphate pathway. Anna Stincone, et al. Biol Rev Camb Philos Soc. 2015 Aug;90(3):927-963. PMC4470864, F3

Induction of the glycolysis/pentose phosphate pathway (PPP) transition during oxidative stress. The PPP plays a pivotal role in counteracting oxidative stress and is implicated in (i) maintaining metabolic and redox homeostasis via NADP+ to NADPH reduction, (ii) by synthesizing ribose 5-phosphate used in nucleotide biosynthesis (increased synthesis is required upon DNA damage stress), and (iii) an important role in activating stress-responsive gene expression. In a stress situation, activity of the PPP is increased through orchestrated allosteric/post-translational (=metabolic) and transcriptional regulation, but these are not necessarily acting at the same time. The fastest response (~seconds timescale) is made possible through oxidative inhibition of glycolytic enzymes represented by the arrow moving from glyceraldehyde 3-phosphate dehydrogenase (GAPDH) (illustrated as a crystallographic structure), which acts as one of the metabolic switches, while the PPP remains active. This process is supported by post-translational modifications that increase glucose 6-phosphate dehydrogenase (G6PDH) activity. The comparatively slower (=minutes) process of altering transcript and protein levels allows for cellular adaptation to stress in the long(er)-term response. The GAPDH crystallographic structure was obtained from RCSB-PDB (www.rcsb.org). PDB ID 3PYM: (DOI:10.2210/pdb3pym/pdb).
